ModelSEED model template for archaea, version 6. Each reaction is followed by the functional roles that bring it into a model.

ATP + Formate + GAR => ADP + Phosphate + H+ + N-Formyl-GAR (rxn04783; conditional)
  requires: Phosphoribosylglycinamide formyltransferase 2 (EC 2.1.2.-) OR Formate-dependent phosphoribosylglycinamide formyltransferase
ATP + H2CO3 + AIR => ADP + Phosphate + H+ + 5'-Phosphoribosyl-4-carboxy-5-aminoimidazole (rxn05229; conditional)
S-Dihydroorotate + Ubiquinone-8 => Orotate + Ubiquinol-8 (rxn08335; conditional)
  requires: Dihydroorotate dehydrogenase (EC 1.3.3.1) OR dihydroorotate dehydrogenase (quinone) (EC 1.3.5.2) OR Dihydroorotate dehydrogenase, catalytic subunit (EC 1.3.3.1) OR Dihydroorotate dehydrogenase electron transfer subunit (EC 1.3.3.1)
S-Dihydroorotate + Menaquinone 8 => Orotate + Menaquinol 8 (rxn08336; conditional)
  requires: Dihydroorotate dehydrogenase (EC 1.3.3.1) OR dihydroorotate dehydrogenase (quinone) (EC 1.3.5.2) OR Dihydroorotate dehydrogenase, catalytic subunit (EC 1.3.3.1) OR Dihydroorotate dehydrogenase electron transfer subunit (EC 1.3.3.1)
H+ [extracellular] + Uracil [extracellular] <=> H+ [cytosol] + Uracil [cytosol] (rxn05197; conditional)
  requires: Cytosine/purine/uracil/thiamine/allantoin permease family protein OR Uracil permease OR Uracil-xanthine permease OR Pyrimidine permease RutG OR Uracil:proton symporter UraA OR Pyrimidine permease
H+ [extracellular] + XAN [extracellular] <=> H+ [cytosol] + XAN [cytosol] (rxn05202; conditional)
  requires: Xanthine permease OR Uracil-xanthine permease OR Xanthine:proton symporter XanP OR Xanthine:proton symporter XanQ OR Xanthine:proton symporter PbuX
H+ [extracellular] + Cytosine [extracellular] <=> H+ [cytosol] + Cytosine [cytosol] (rxn05527; conditional)
  requires: (Cytosine permease AND Purine-cytosine permease) OR Cytosine/purine/uracil/thiamine/allantoin permease family protein
H+ [extracellular] + Xanthosine [extracellular] <=> H+ [cytosol] + Xanthosine [cytosol] (rxn05680; conditional)
  requires: Xanthosine permease
H+ [extracellular] + Thiamin [extracellular] <=> H+ [cytosol] + Thiamin [cytosol] (rxn09657; conditional)
  requires: Cytosine/purine/uracil/thiamine/allantoin permease family protein

Name of this pathway: Nucleosides and Nucleotides